Reactions and enzymes of one metabolic pathway
- uroporphyrinogen-III C-methyltransferase (EC 2.1.1.107) [Saccharomyces cerevisiae S288C MET1; Escherichia coli K-12 cysG; Arabidopsis thaliana UPM1; Bacillus subtilis subsp. subtilis str. 168 nasF, sumT]; no enzyme assigned: S-adenosyl-L-methionine + uroporphyrinogen III = S-adenosyl-L-homocysteine + precorrin-1
   note: first step of two-step reaction (R03194, R07237+R07238), subsequently R07238; natural substrates
   ids: KEGG R07237; MetaCyc UROPORIIIMETHYLTRANSA-RXN; BRENDA BR43866
- no enzyme assigned; uroporphyrinogen-III C-methyltransferase (EC 2.1.1.107) [Saccharomyces cerevisiae S288C MET1; Escherichia coli K-12 cysG; Arabidopsis thaliana UPM1; Bacillus subtilis subsp. subtilis str. 168 nasF, sumT]: S-adenosyl-L-methionine + precorrin-1 = S-adenosyl-L-homocysteine + precorrin-2
   note: second step of two-step reaction (R03194, R07237+R07238), following after R07237; This enzyme catalyzes two sequential methylation reactions, the first forming precorrin-1 and the second leading to the formation of precorrin-2.  It is the first of three steps leading to the formation of siroheme from uroporphyrinogen III.  The second step involves an NAD(+)-dependent dehydrogenation to form sirohydrochlorin from precorrin-2 (EC 1.3.1.76) and the third step involves the chelation of Fe(2+) to sirohydrochlorin to form siroheme (EC 4.99.1.4).  In Saccharomyces cerevisiae, the last two steps are carried out by a single bifunctional enzyme, Met8p.  In some bacteria, steps 1-3 are catalyzed by a single multifunctional protein called CysG, whereas in Bacillus megaterium, three separate enzymes carry out each of the steps, with SirA being responsible for the above reaction.  Also involved in the biosynthesis of cobalamin.; natural substrates
   ids: KEGG R07238; MetaCyc RXN-8675; BRENDA BR49530
- Ni-sirohydrochlorin a,c-diamide synthase (EC 6.3.5.12): 2 ATP + Ni-sirohydrochlorin + 2 L-glutamine + 2 H2O = 2 ADP + 2 phosphate + Ni-sirohydrochlorin a,c-diamide + 2 L-glutamate
   note: natural substrates
   ids: MetaCyc RXN-8060; BRENDA BR52068
- sirohydrochlorin nickelchelatase (EC 4.99.1.11): Ni-sirohydrochlorin + 2 H+ = sirohydrochlorin + Ni2+
   note: natural substrates
   ids: MetaCyc RXN-8059; BRENDA BR52075
- Ni-sirohydrochlorin a,c-diamide reductive cyclase (EC 6.3.3.7): ATP + Nickel-sirohydrochlorin a,c-diamide + 3 Reduced acceptor + H2O <=> ADP + Orthophosphate + 15,17(3)-Seco-F430-17(3)-acid + 3 Acceptor
   note: natural substrates, generic
   ids: MetaCyc RXN-8061
- coenzyme F430 synthetase (EC 6.4.1.9): ATP + 15,173-seco-F430-173-acid = ADP + phosphate + oxidized coenzyme F430
   note: natural substrates, generic
   ids: MetaCyc RXN-8063
- precorrin-2 dehydrogenase (EC 1.3.1.76) [Saccharomyces cerevisiae S288C MET8; Escherichia coli K-12 cysG; Bacillus subtilis subsp. subtilis str. 168 sirC]: precorrin-2 + NAD+ = sirohydrochlorin + NADH + H+
   note: multifunctional enzyme: siroheme synthase: precorrin-2 dehydrogenase (R03194+R03947+R02864)   following after R03194, subsequently R02864; natural substrates
   ids: KEGG R03947; MetaCyc DIMETHUROPORDEHYDROG-RXN; BRENDA BR47985
Gene names in square brackets are Swiss-Prot proteins with that EC number.

Pathway: factor 430 biosynthesis (MetaCyc pathway; reactions matched in BKMS-react)